grem2b (ZFIN:ZDB-GENE-030911-9)
Organism: Danio rerio
Type: Gene Ontology causal activity model

Annotated activities:
- grem2b acts causally upstream of or within cardiac atrium development [PMID 23223679]
- grem2b acts causally upstream of or within BMP signaling pathway (part of heart development) [PMID 23223679]
- grem2b acts causally upstream of or within cardiac chamber development [PMID 23223679]
- grem2b acts causally upstream of or within cartilage morphogenesis [PMID 22031546]
- grem2b acts causally upstream of or within cartilage development [PMID 22031546]